Pathway figure: Functions of three members of the UBXD protein family (UBXN1, P47, and FAF1) that are potentially involved in the prevention of cancer
Paper: UBXD Proteins: A Family of Proteins with Diverse Functions in Cancer. Khosrow Rezvani. Int J Mol Sci. 2016 Oct;17(10):1724. PMC5085755, F3
Possible Homo sapiens genes, matched automatically to the figure's text: UBXN1, TRADD, TRAF2, FAF1
Possible Mus musculus genes, matched automatically to the figure's text: Ubxn1, Tradd, Traf2, Faf1

Caption: Functions of three members of the UBXD protein family (UBXN1, P47, and FAF1) that are potentially involved in the prevention of cancer. It has been well established that aberrant regulation of nuclear factor-kappaB (NF-κB) and its downstream cascade are involved in several aspects of tumor progression as well as resistance to chemo- and radio-therapies. The NF-κB signaling pathway is regulated by a network of intermediate and adaptor proteins. UBXN1, p47, and FAF1 can target and inhibit several of these key regulatory proteins and block transcription of oncogenic genes activated by the NF-κB pathway. TNFα = tumor necrosis factor α, TNF-R1 = tumor necrosis factor receptor 1, TRADD = TNFR1-associated death domain protein. TRAF2 = tumor necrosis factor receptor-associated factor 2, NEMO = NF-κB essential modulator, IKKα and IKKβ = IκB kinase complex (IKK)-α and IκB kinase complex (IKK)-β, cIAP1 and cIAP2 = cellular inhibitor of apoptosis 1 and 2. The thin black arrow stands for the poly ubiquitination process. Initiation or activation is shown by thick black arrows and inhibition is shown by brown T-bars.
